MNXR150214: tryparedoxin:hydroperoxide oxidoreductase

Reaction: ROH (MNXM162349) + Tryparedoxin disulfide (MNXM5968) + H2O (WATER) = Tryparedoxin (MNXM5967) + ROOH (MNXM730050)
Not balanced or not checked.
Compounds:
- ROH (MNXM162349; keggC:C01335), H4O*, charge 0, SMILES [H]O[*]([H])([H])[H]
- Tryparedoxin disulfide (MNXM5968; chebi:80650)
- H2O (WATER; mnx:WATER), H2O, charge 0, SMILES [H]O[H]
- Tryparedoxin (MNXM5967; chebi:80649)
- ROOH (MNXM730050; keggC:C15498), H4O2*, charge 0, SMILES [H]OO[*]([H])([H])[H]
EC numbers: 1.11.1.-

The same reaction in each source database:
- KEGG R08360 (tryparedoxin:hydroperoxide oxidoreductase): Tryparedoxin + ROOH <=> Tryparedoxin disulfide + H2O + ROH
